AKT3 (AKT serine/threonine kinase 3)
Homo sapiens, PhosphoSitePlus regulatory sites

Protein type: EC 2.7.11.1; KINASE; Kinase, protein; Protein kinase, AGC; Protein kinase, Ser/Thr (non-receptor)
UniProt: Q9Y243

Modified sites with a known effect (2):
- T305 phosphorylation: TDAATMKtFCGTPEY | domain Pkinase | function: phosphorylation | process: carcinogenesis, induced; cell growth, induced | note: induces TSC2 phosphorylation | PMID 36476861
- S472 phosphorylation: RPHFPQFsYSASGRE | domain Pkinase_C | function: phosphorylation | process: carcinogenesis, induced; cell growth, induced; cell motility, altered | note: induces TSC2 phosphorylation; neuronal development migration defects | PMID 26523971; 36476861
